KLK15 (kallikrein-related peptidase 15)
Signalling relations curated in SPIKE. Organism: Homo sapiens.

Member of: Kallikreins (family)